EC 1.1.1.258: 6-hydroxyhexanoate dehydrogenase

Reaction catalysed:
- 6-hydroxyhexanoate + NAD(+) = 6-oxohexanoate + NADH + H(+)
Comments:
- Involved in the cyclohexanol degradation pathway in Acinetobacter NCIB 9871.
Class: Oxidoreductases (EC 1.-.-.-) > Acting on the CH-OH group of donors (EC 1.1.-.-) > With NAD(+) or NADP(+) as acceptor (EC 1.1.1.-)
Rhea reactions: 6-hydroxyhexanoate + NAD(+) = 6-oxohexanoate + NADH + H(+) (RHEA:14225)
Cofactors recorded on its proteins: Zn(2+) (1)

Swiss-Prot proteins (1 in 1 organisms):
- Acinetobacter sp. (strain SE19): chnD (Q9F7D8)
